MNXR151149: aliphatic aldoxime hydro-lyase

Reaction: Aliphatic nitrile + H2O = Aliphatic aldoxime
Not balanced or not checked.
Compounds:
- Aliphatic nitrile (MNXM728775; seedM:cpd14793), CN*, charge 0, SMILES [*]C#N
- H2O (WATER; mnx:WATER), H2O, charge 0, SMILES [H]O[H]
- Aliphatic aldoxime (MNXM728813; seedM:cpd14794)
EC numbers: 4.99.1.5 (Transferred entry: 4.8.1.2)

The same reaction in each source database:
- ModelSEED rxn07453 (aliphatic aldoxime hydro-lyase): Aliphatic aldoxime = H2O + Aliphatic nitrile
